A lipid-related gene of Escherichia coli K-12 (LIPID MAPS Proteome Database).

Summary: Lipopolysaccharide (LPS) is a major component of the outer membrane in most gram-negative bacteria. [More information is available at EcoCyc: EG11982].
Function: May link the O-antigen tetrasaccharide units into long chains, giving rise to typical smooth LPS.
Pathway: Bacterial outer membrane biogenesis; lipopolysaccharide biosynthesis.
Subcellular Location: Cell inner membrane {ECO:0000269 PubMed:15919996}; Multi-pass membrane protein {ECO:0000269 PubMed:15919996}.
GO process: lipopolysaccharide biosynthetic process (IEA)
GO component: integral component of membrane (IEA); plasma membrane (IEA)

Together, these records describe wbbH, O-antigen polymerase (Escherichia coli K-12).